4-isopropylphenol
Homo sapiens, Comparative Toxicogenomics Database, MeSH C028690

4-isopropylphenol binds to protein:
- ESRRG (PMID 27486708)

Interactions in context:
- 4-isopropylphenol inhibits the reaction [Dihydrotestosterone binds to and results in increased activity of AR protein] (PMID 27561732)
- CYP2C8 protein results in increased glutathionylation of 4-isopropylphenol (PMID 23470418)
- CYP2C9 protein results in increased glutathionylation of 4-isopropylphenol (PMID 23470418)
- CYP3A4 protein results in increased glutathionylation of 4-isopropylphenol (PMID 23470418)
- 4-isopropylphenol binds to and results in increased activity of ESRRG protein (PMID 31127318)
- 4-isopropylphenol inhibits the reaction [afimoxifene binds to and results in decreased activity of ESRRG protein] (PMID 31127318)
